Pathway figure: Proposed model of fungal-plant interaction under heat stress (HS)
Paper: Global transcriptional analysis suggests Lasiodiplodia theobromae pathogenicity factors involved in modulation of grapevine defensive response. Marcos Paolinelli-Alfonso, et al. BMC Genomics. 2016;17:615. PMC4981995, Fig. 10

Caption: Proposed model of fungal-plant interaction under heat stress (HS). The model was done using gathered information of in vitro L. theobromae HS global transcriptional response, gene expression in planta (Fig. ) and documented HS response in plant. a When fungus infects unstressed plant, selectively degrades pectin (up-regulation of PL compared with the other PCWDEs), this allows it to growth in intercellular spaces without causing major damage to PCW. The presence of the pathogen could trigger the host defensive mechanism mediated through SA, or by the activation of the phenylpropanoid pathway. However, the host defense could be impaired for the activity of SH and IRCD (degrade SA), or by HPPD (phenylpropanoid precursors). b Heat stress activates the same metabolic pathways increasing SA and the levels of phenylpropanoid precursors, thus the fungus could benefit from the higher availability of compounds using them as carbon sources. The main differential change on stressed plant, compared with unstressed, is the up-regulation of SH, FMH and XGH, whose activities could facilitate fungal colonization. Tyr: tyrosine. Phe: phenylalanine. SA: salicylic acid, IRCD: intradiol-ring cleavage dioxygenase (comp4276_c0_seq1); SH: salicylate hydroxylase (comp12473_c0_seq1); FMH: fumarylacetoacetate hydrolase (comp14342_c0_seq1); SIT:sugar inositol transporter (comp8181_c0_seq1); PL: pectate lyase (comp16237_c0_seq1). XGH: xylosidase glycoside hydrolase (comp5761_c0_seq2), HPPD: 4- Hydroxyphenylpyruvate dioxygenase (comp18638_c0_seq1). FCW: fungal cell wall. PCW: plant cell wall; PCWDEs: plant cell wall degrading enzymes
